L-cysteine:tRNA(Cys) ligase (AMP-forming)
KEGG reaction R03650

[Equation]
ATP + L-Cysteine + tRNA(Cys) <=> AMP + Diphosphate + L-Cysteinyl-tRNA(Cys)

[Compounds]
  ATP (C00002, C10H16N5O13P3)
  Diphosphate (C00013, H4P2O7)
  AMP (C00020, C10H14N5O7P)
  L-Cysteine (C00097, C3H7NO2S)
  tRNA(Cys) (C01639)
  L-Cysteinyl-tRNA(Cys) (C03125, C18H26N6O11PSR(C5H8O6PR)n)

[Substrate-product pairs]
  tRNA(Cys) / L-Cysteinyl-tRNA(Cys) (RC00055)
  L-Cysteine / L-Cysteinyl-tRNA(Cys) (RC00523)

[Pathways]
  Aminoacyl-tRNA biosynthesis (map00970)

[Enzymes]
  cysteine---tRNA ligase (EC 6.1.1.16)

[Orthologs]
  cysteinyl-tRNA synthetase (CARS, cysS, K01883): human CARS2, CARS1; budding yeast CRS1; Arabidopsis SYCO_ARATH, AT3G56300, AT5G38830; E. coli cysS
  cysteinyl-tRNA synthetase, unknown class (cysS1, K01884)

[Cross-references]
  RHEA: 17776
